# SGO1
Type: protein
Organism: Homo sapiens
Identifier: Q5FBB7
Protein name: Shugoshin 1

Curated causal relations that act on it:
- PPP2R1A (Serine/threonine-protein phosphatase 2A 65 kDa regulatory subunit A alpha isoform) up-regulates SGO1 by binding.
  Evidence (PMID 16580887; Homo sapiens, HeLa cell): Identification of subunits of protein phosphatase 2a (pp2a) as sgo1 binding proteins / pp2a is required for proper chromosome segregation and centromeric localization of sgo1 in hela cells
- AURKA (Aurora kinase A) up-regulates the activity of SGO1 by phosphorylation.
  Evidence (PMID 16824953; in vitro): Loss of INCENP/Aurora B in Mitosis Correlates with Delocalization of MEI-S332 MEI-S332 Is Phosphorylated by Aurora B In Vitro Of these, MEI-S332S124,125,126A was a poor substrate for Aurora B kinase in vitro
- BUB1 (Mitotic checkpoint serine/threonine-protein kinase BUB1) stabilizes SGO1 by phosphorylation.
  Evidence (PMID 19015261; Homo sapiens): Bub1 phosphorylates Sgo1 in the vicinity of its APC/C degrons in vitro. On the other hand, Bub1 targets PP2A to centromeres, which in turn maintains Sgo1 at centromeres by counteracting Plk1 mediated chromosome removal of Sgo1.
- CDK1 (Cyclin-dependent kinase 1) up-regulates the activity of SGO1 by phosphorylation at Thr346 (LEEGVHLtPFRQKVS).
  Evidence (PMID 24055156; Homo sapiens): The complex between shugoshin and protein phosphatase 2A (Sgo1-PP2A) localizes to centromeres in mitosis, binds to cohesin in a reaction requiring Cdk-dependent phosphorylation of Sgo1, dephosphorylates cohesin-bound sororin, and protects a centromeric pool of cohesin from mitotic kinases and the cohesin inhibitor Wapl.
- NEK2 (Serine/threonine-protein kinase Nek2) up-regulates SGO1 by phosphorylation at Ser507 (TDLCFLNsPIFKQKK), Ser14 (LKKSFQDsLEDIKKR).
  Evidence (PMID 17621308; Homo sapiens): Here we show that nek2a phosphorylates human sgo1 and such phosphorylation is essential for faithful chromosome congression in mitosis. phosphorylation sites were mapped to ser(14) and ser(507)
- H2AC11 (Histone H2A type 1) up-regulates the activity of SGO1 by relocalization; regulator modified by phosphorylation:Thr121; target modified by phosphorylation:Thr346.
  Evidence (PMID 24055156; Homo sapiens, HeLa cell): The complex between shugoshin and protein phosphatase 2A (Sgo1-PP2A) localizes to centromeres in mitosis, binds to cohesin in a reaction requiring Cdk-dependent phosphorylation of Sgo1, dephosphorylates cohesin-bound sororin, and protects a centromeric pool of cohesin from mitotic kinases and the cohesin inhibitor Wapl. The centromeric localization of Sgo1 requires histone H2A phosphorylation at T120 (H2A-pT120) by the kinase Bub1.